MNXR161464: Phospholipid: diacylglycerol acyltransferase (16:1(9Z)/14:0/16:0)

Reaction: 1,2-Diacyl-sn-glycerol(16:1(9Z)/14:0) + Phosphatidylethanolamine(20:5(5Z,8Z,11Z,14Z,17Z)/16:0) = 1-20:5(5Z,8Z,11Z,14Z,17Z)-2-lysophosphatidylethanolamine + Triacylglycerol (16:1(9Z)/14:0/16:0)
Not balanced or not checked.
Compounds:
- 1,2-Diacyl-sn-glycerol(16:1(9Z)/14:0) (MNXM1091519; biggM:12dgr1619Z140)
- Phosphatidylethanolamine(20:5(5Z,8Z,11Z,14Z,17Z)/16:0) (MNXM1093900; biggM:pe205n3160)
- 1-20:5(5Z,8Z,11Z,14Z,17Z)-2-lysophosphatidylethanolamine (MNXM1091657; biggM:1agpe205)
- Triacylglycerol (16:1(9Z)/14:0/16:0) (MNXM1094186; biggM:tag1619Z140160)

The same reaction in each source database:
- BiGG PLDAGAT_HDE_MYRS_PALM_PE_14_c (Phospholipid: diacylglycerol acyltransferase (16:1(9Z)/14:0/16:0)): 1-20:5(5Z,8Z,11Z,14Z,17Z)-2-lysophosphatidylethanolamine + Triacylglycerol (16:1(9Z)/14:0/16:0) = 1,2-Diacyl-sn-glycerol(16:1(9Z)/14:0) + Phosphatidylethanolamine(20:5(5Z,8Z,11Z,14Z,17Z)/16:0)
